sulfofructosephosphate aldolase
Rhea reaction RHEA:40515

Enzyme classification: EC 4.1.2.57, sulfofructosephosphate aldolase
Equation: 6-deoxy-6-sulfo-D-fructose 1-phosphate = (2S)-3-sulfolactaldehyde + dihydroxyacetone phosphate
Left side:
- 6-deoxy-6-sulfo-D-fructose 1-phosphate [6-deoxy-6-sulfo-D-fructofuranose 1-phosphate(3−)]: CHEBI:77134; formula C6H10O11PS, charge -3; SMILES O=P([O-])([O-])OCC1(O)O[C@H](CS(=O)(=O)[O-])[C@@H](O)[C@@H]1O
Right side:
- (2S)-3-sulfolactaldehyde [L-3-sulfolactaldehyde(1−)]: CHEBI:90109; formula C3H5O5S, charge -1; SMILES O=C[C@H](O)CS(=O)(=O)[O-]
- dihydroxyacetone phosphate [glycerone phosphate(2−)]: CHEBI:57642; formula C3H5O6P, charge -2; SMILES O=C(CO)COP(=O)([O-])[O-]
Reaction SMILES (left to right): O=P([O-])([O-])OCC1(O)O[C@H](CS(=O)(=O)[O-])[C@@H](O)[C@@H]1O>>[H]C(=O)[C@H](O)CS(=O)(=O)[O-].O=C(CO)COP(=O)([O-])[O-]
Status: approved, chemically balanced.
Cross-references: EcoCyc RXN-15298; MetaCyc RXN-15298; KEGG R10760

Enzymes curated in Swiss-Prot (6 proteins, 6 organisms):
- Alkalicoccus urumqiensis (Bacillus urumqiensis): sqiA, Sulfofructosephosphate aldolase (A0A2P6MHY1; physiological direction left-to-right; experimental)
- Escherichia coli (strain K12): yihT, Sulfofructosephosphate aldolase (P32141; physiological direction left-to-right; experimental; PMID:24463506)
- Salmonella typhimurium (strain LT2 / SGSC1412 / ATCC 700720): yihT, Sulfofructosephosphate aldolase (Q9L7R9; physiological direction left-to-right; experimental; PMID:33791429)
- Escherichia coli O157:H7: yihT, Sulfofructosephosphate aldolase (Q8X8D5; physiological direction left-to-right; by sequence model)
- Salmonella typhi: yihT, Sulfofructosephosphate aldolase (Q8Z2T5; physiological direction left-to-right; by sequence model)
- Shigella flexneri: yihT, Sulfofructosephosphate aldolase (Q83PF0; physiological direction left-to-right; by sequence model)

Literature: PMID:24463506
